# Targets of ZAP1

Organism: Saccharomyces cerevisiae S288C
Source: Saccharomyces Genome Database

Activated targets (84):
- YBL029W, uncharacterized protein: microarray RNA expression level, cellular response to zinc ion starvation
- RRT1 (YBL048W), Rrt1p: microarray RNA expression level, cellular response to zinc ion starvation
- MOH1 (YBL049W), Moh1p: microarray RNA expression level, cellular response to zinc ion starvation
- NRG2 (YBR066C), Nrg2p: chromatin immunoprecipitation-chip, cellular response to heat; microarray RNA expression level, cellular response to zinc ion starvation
- HSP26 (YBR072W), chaperone protein HSP26: microarray RNA expression level, cellular response to zinc ion starvation
- TKL2 (YBR117C), transketolase TKL2: microarray RNA expression level, cellular response to zinc ion starvation
- HAB1 (YBR285W), Hab1p: microarray RNA expression level, cellular response to zinc ion starvation
- COS2 (YBR302C), Cos2p: microarray RNA expression level, cellular response to zinc ion starvation
- HNT1 (YDL125C), adenosine 5'-monophosphoramidase: microarray RNA expression level, cellular response to zinc ion starvation
- PST1 (YDR055W), Pst1p: microarray RNA expression level, cellular response to zinc ion starvation
- SED1 (YDR077W), Sed1p: microarray RNA expression level, cellular response to zinc ion starvation
- EKI1 (YDR147W), bifunctional choline kinase/ethanolamine kinase EKI1: microarray RNA expression level, cellular response to zinc ion starvation
- MET32 (YDR253C), Met32p: microarray RNA expression level, cellular response to zinc ion starvation
- DPP1 (YDR284C), bifunctional diacylglycerol diphosphate phosphatase/phosphatidate phosphatase: microarray RNA expression level, cellular response to zinc ion starvation
- ZIP1 (YDR285W), Zip1p: microarray RNA expression level, cellular response to zinc ion starvation
- IZH1 (YDR492W), PAQR-type receptor: microarray RNA expression level, cellular response to zinc ion starvation
- PRB1 (YEL060C), proteinase B: microarray RNA expression level, cellular response to zinc ion starvation
- HSP12 (YFL014W), lipid-binding protein HSP12: microarray RNA expression level, cellular response to zinc ion starvation
- COS4 (YFL062W), Cos4p: microarray RNA expression level, cellular response to zinc ion starvation
- GPG1 (YGL121C), Gpg1p: microarray RNA expression level, cellular response to zinc ion starvation
- ZRT1 (YGL255W), high-affinity Zn(2+) transporter ZRT1: microarray RNA expression level, cellular response to zinc ion starvation; microarray RNA expression level
- ADH4 (YGL256W), alcohol dehydrogenase ADH4: microarray RNA expression level, cellular response to zinc ion starvation
- MNT2 (YGL257C), alpha-1,3-mannosyltransferase MNT2: microarray RNA expression level, cellular response to zinc ion starvation
- VEL1 (YGL258W), Vel1p: microarray RNA expression level, cellular response to zinc ion starvation
- MUP1 (YGR055W), Mup1p: microarray RNA expression level, cellular response to zinc ion starvation
- CTT1 (YGR088W), catalase T: microarray RNA expression level, cellular response to zinc ion starvation
- MPC3 (YGR243W), mitochondrial pyruvate carrier: microarray RNA expression level, cellular response to zinc ion starvation
- ENO1 (YGR254W), phosphopyruvate hydratase ENO1: microarray RNA expression level, cellular response to zinc ion starvation
- SCW4 (YGR279C), putative family 17 glucosidase: microarray RNA expression level, cellular response to zinc ion starvation
- COS6 (YGR295C), Cos6p: microarray RNA expression level, cellular response to zinc ion starvation
- COS8 (YHL048W), Cos8p: microarray RNA expression level, cellular response to zinc ion starvation
- ENO2 (YHR174W), phosphopyruvate hydratase ENO2: microarray RNA expression level, cellular response to zinc ion starvation
- YHR214W, uncharacterized protein: microarray RNA expression level, cellular response to zinc ion starvation
- PIG2 (YIL045W), putative protein phosphatase regulator PIG2: microarray RNA expression level, cellular response to zinc ion starvation
- CSS1 (YIL169C), Css1p: microarray RNA expression level, cellular response to zinc ion starvation
- UBX6 (YJL048C), Ubx6p: microarray RNA expression level, cellular response to zinc ion starvation
- TDH1 (YJL052W), glyceraldehyde-3-phosphate dehydrogenase (phosphorylating) TDH1: microarray RNA expression level, cellular response to zinc ion starvation
- ZAP1 (YJL056C), Zap1p: microarray RNA expression level, cellular response to zinc ion starvation; chromatin immunoprecipitation-chip
- YJL132W, uncharacterized protein: microarray RNA expression level, cellular response to zinc ion starvation
- TOH1 (YJL171C), Toh1p: microarray RNA expression level, cellular response to zinc ion starvation
- MNN14 (YJR061W), Mnn14p: microarray RNA expression level, cellular response to zinc ion starvation
- RAD27 (YKL113C), multifunctional nuclease RAD27: microarray RNA expression level, cellular response to zinc ion starvation
- PIR3 (YKL163W), beta-1,3-glucan linked protein: microarray RNA expression level, cellular response to zinc ion starvation
- MCD4 (YKL165C), mannose-ethanolamine phosphotransferase MCD4: microarray RNA expression level, cellular response to zinc ion starvation
- TPO5 (YKL174C), Tpo5p: microarray RNA expression level, cellular response to zinc ion starvation
- ZRT3 (YKL175W), Zn(2+) transporter ZRT3: microarray RNA expression level, cellular response to zinc ion starvation; chromatin immunoprecipitation-chip
- UTH1 (YKR042W), SUN family protein UTH1: microarray RNA expression level, cellular response to zinc ion starvation
- YLL020C: microarray RNA expression level, cellular response to zinc ion starvation
- YLL053C, uncharacterized protein: microarray RNA expression level, cellular response to zinc ion starvation
- ZRT2 (YLR130C), low-affinity Zn(2+) transporter ZRT2: microarray RNA expression level, cellular response to zinc ion starvation; microarray RNA expression level
- CKI1 (YLR133W), bifunctional choline kinase/ethanolamine kinase CKI1: microarray RNA expression level, cellular response to zinc ion starvation
- TIS11 (YLR136C), Tis11p: microarray RNA expression level, cellular response to zinc ion starvation
- TSA1 (YML028W), thioredoxin peroxidase TSA1: microarray RNA expression level, cellular response to zinc ion starvation
- COS3 (YML132W), Cos3p: microarray RNA expression level, cellular response to zinc ion starvation
- SEG1 (YMR086W), Seg1p: microarray RNA expression level, cellular response to zinc ion starvation
- ADE17 (YMR120C), bifunctional phosphoribosylaminoimidazolecarboxamide formyltransferase/IMP cyclohydrolase ADE17: microarray RNA expression level, cellular response to zinc ion starvation
- ALD3 (YMR169C), aldehyde dehydrogenase (NAD(+)) ALD3: microarray RNA expression level, cellular response to zinc ion starvation
- ALD2 (YMR170C), aldehyde dehydrogenase (NAD(+)) ALD2: microarray RNA expression level, cellular response to zinc ion starvation
- YMR181C, uncharacterized protein: microarray RNA expression level, cellular response to zinc ion starvation
- ZRC1 (YMR243C), Zn(2+) transporter ZRC1: microarray RNA expression level, cellular response to zinc ion starvation
- URA10 (YMR271C), orotate phosphoribosyltransferase URA10: microarray RNA expression level, cellular response to zinc ion starvation
- PRC1 (YMR297W), carboxypeptidase C PRC1: microarray RNA expression level, cellular response to zinc ion starvation
- FET4 (YMR319C), Fet4p: microarray RNA expression level, cellular response to zinc ion starvation
- YNL234W, uncharacterized protein: microarray RNA expression level, cellular response to zinc ion starvation
- LAP3 (YNL239W), bleomycin hydrolase: microarray RNA expression level, cellular response to zinc ion starvation
- RTC4 (YNL254C), Rtc4p: microarray RNA expression level, cellular response to zinc ion starvation; chromatin immunoprecipitation-chip
- COS1 (YNL336W), Cos1p: microarray RNA expression level, cellular response to zinc ion starvation
- ZRG17 (YNR039C), Zn(2+) transporter ZRG17: microarray RNA expression level, cellular response to zinc ion starvation
- YNR066C, uncharacterized protein: microarray RNA expression level, cellular response to zinc ion starvation
- IZH2 (YOL002C), PAQR-type receptor: microarray RNA expression level, cellular response to zinc ion starvation
- ATG19 (YOL082W), Atg19p: microarray RNA expression level, cellular response to zinc ion starvation
- PHM7 (YOL084W), Phm7p: microarray RNA expression level, cellular response to zinc ion starvation
- YOL131W, uncharacterized protein: microarray RNA expression level, cellular response to zinc ion starvation
- GRE2 (YOL151W), methylglyoxal reductase (NADPH-dependent) GRE2: microarray RNA expression level, cellular response to zinc ion starvation
- ZPS1 (YOL154W), Zps1p: microarray RNA expression level, cellular response to zinc ion starvation
- HPF1 (YOL155C), mannoprotein: microarray RNA expression level, cellular response to zinc ion starvation
- BAG7 (YOR134W), GTPase-activating protein BAG7: microarray RNA expression level, cellular response to zinc ion starvation
- PUT4 (YOR348C), proline permease PUT4: microarray RNA expression level, cellular response to zinc ion starvation
- YOR387C, uncharacterized protein: microarray RNA expression level, cellular response to zinc ion starvation
- PEP4 (YPL154C), proteinase A: microarray RNA expression level, cellular response to zinc ion starvation
- ATG41 (YPL250C), Atg41p: microarray RNA expression level, cellular response to zinc ion starvation
- SAM3 (YPL274W), bifunctional polyamine/amino acid permease SAM3: microarray RNA expression level, cellular response to zinc ion starvation
- YPR003C, uncharacterized protein: microarray RNA expression level, cellular response to zinc ion starvation
- PIS1 (YPR113W), CDP-diacylglycerol--inositol 3-phosphatidyltransferase: microarray RNA expression level, cellular response to zinc ion starvation

Targets with no stated sign (55):
- SYN8 (YAL014C), syntaxin: chromatin immunoprecipitation-chip, cellular response to heat
- LDS1 (YAL018C), Lds1p: chromatin immunoprecipitation-chip, cellular response to heat
- MRPL16 (YBL038W), mitochondrial 54S ribosomal protein uL16m MRPL16: chromatin immunoprecipitation-chip, cellular response to heat
- RPS11B (YBR048W), 40S ribosomal protein uS17 RPS11B: chromatin immunoprecipitation-chip, cellular response to heat
- ALG14 (YBR070C), N-acetylglucosaminyldiphosphodolichol N-acetylglucosaminyltransferase anchoring subunit ALG14: chromatin immunoprecipitation-chip, cellular response to heat
- RDH54 (YBR073W), DNA-dependent ATPase RDH54: chromatin immunoprecipitation-chip, cellular response to heat
- SND3 (YBR106W), Snd3p: chromatin immunoprecipitation-chip, cellular response to heat
- PHO89 (YBR296C), Pho89p: microarray RNA expression level
- HSP30 (YCR021C), Hsp30p: microarray RNA expression level
- YCR101C, uncharacterized protein: chromatin immunoprecipitation-chip, cellular response to heat
- RSM10 (YDR041W), mitochondrial 37S ribosomal protein uS10m RSM10: chromatin immunoprecipitation-chip, cellular response to heat
- ARO1 (YDR127W), pentafunctional protein ARO1p: chromatin immunoprecipitation-chip, cellular response to heat
- PMP3 (YDR276C), Pmp3p: chromatin immunoprecipitation-chip, cellular response to heat
- ASP1 (YDR321W), asparaginase ASP1: chromatin immunoprecipitation-chip, cellular response to heat
- GIN4 (YDR507C), protein kinase GIN4: chromatin immunoprecipitation-chip, cellular response to heat
- CEM1 (YER061C), fatty acid synthase CEM1: chromatin immunoprecipitation-chip, cellular response to heat
- FTR1 (YER145C), high-affinity iron permease FTR1: chromatin immunoprecipitation-chip, cellular response to heat
- RAD54 (YGL163C), DNA-dependent ATPase RAD54: chromatin immunoprecipitation-chip, cellular response to heat
- HOS2 (YGL194C), histone deacetylase HOS2: chromatin immunoprecipitation-chip, cellular response to heat
- POX1 (YGL205W), acyl-CoA oxidase: chromatin immunoprecipitation-chip, cellular response to heat
- ACB1 (YGR037C), long-chain fatty acid transporter ACB1: chromatin immunoprecipitation-chip, cellular response to heat
- VAS1 (YGR094W), valine--tRNA ligase: chromatin immunoprecipitation-chip, cellular response to heat
- KEL2 (YGR238C), Kel2p: chromatin immunoprecipitation-chip, cellular response to heat
- NVJ1 (YHR195W), Nvj1p: microarray RNA expression level
- YHR210C, aldose 1-epimerase superfamily protein: chromatin immunoprecipitation-chip, cellular response to heat
- SGN1 (YIR001C), Sgn1p: chromatin immunoprecipitation-chip, cellular response to heat
- LOG1 (YJL055W), Log1p: chromatin immunoprecipitation-chip
- YHC3 (YJL059W), amino acid transporter YHC3: chromatin immunoprecipitation-chip, cellular response to heat
- SOP4 (YJL192C), Sop4p: chromatin immunoprecipitation-chip, cellular response to heat
- SPC1 (YJR010C-A), signal peptidase complex subunit SPC1: chromatin immunoprecipitation-chip, cellular response to heat
- MET14 (YKL001C), adenylyl-sulfate kinase: microarray RNA expression level
- LST4 (YKL176C), Lst4p: chromatin immunoprecipitation-chip
- YLR108C, uncharacterized protein: chromatin immunoprecipitation-chip, cellular response to heat
- AHP1 (YLR109W), thioredoxin peroxidase AHP1: chromatin immunoprecipitation-chip, cellular response to heat
- MDL1 (YLR188W), ATP-binding cassette permease MDL1: chromatin immunoprecipitation-chip, cellular response to heat
- SEI1 (YLR404W), seipin: chromatin immunoprecipitation-chip, cellular response to heat
- YLR412C-A, uncharacterized protein: chromatin immunoprecipitation-chip, cellular response to heat
- YML096W, putative asparagine synthase: chromatin immunoprecipitation-chip, cellular response to heat
- TSL1 (YML100W), trehalose 6-phosphate synthase/phosphatase complex subunit: microarray RNA expression level
- YPK2 (YMR104C), putative protein kinase YPK2: microarray RNA expression level
- ASC1 (YMR116C), 40S ribosomal protein RACK1 ASC1: chromatin immunoprecipitation-chip, cellular response to heat
- YMR262W, putative endodeoxyribonuclease: chromatin immunoprecipitation-chip, cellular response to heat
- DSK2 (YMR276W), ubiquitin domain-containing protein DSK2: chromatin immunoprecipitation-chip, cellular response to heat
- YMR316C-A, uncharacterized protein: microarray RNA expression level
- CUZ1 (YNL155W), Cuz1p: chromatin immunoprecipitation-chip, cellular response to heat
- YGP1 (YNL160W), Ygp1p: microarray RNA expression level
- TEX1 (YNL253W), Tex1p: chromatin immunoprecipitation-chip
- COQ2 (YNR041C), 4-hydroxybenzoate octaprenyltransferase: chromatin immunoprecipitation-chip, cellular response to heat
- YNR071C, aldose 1-epimerase superfamily protein: chromatin immunoprecipitation-chip, cellular response to heat
- ADH1 (YOL086C), alcohol dehydrogenase ADH1: chromatin immunoprecipitation-chip, cellular response to heat
- AKR2 (YOR034C), putative palmitoyltransferase AKR2: microarray RNA expression level
- TPO4 (YOR273C), Tpo4p: microarray RNA expression level
- SOG2 (YOR353C), Sog2p: chromatin immunoprecipitation-chip, cellular response to heat
- ALD6 (YPL061W), aldehyde dehydrogenase (NADP(+)) ALD6: microarray RNA expression level
- CIN2 (YPL241C), GTPase-activating protein CIN2: chromatin immunoprecipitation-chip, cellular response to heat

Regulator gene: YJL056C, Zap1p
